EC 3.4.21.6: coagulation factor Xa (BRENDA) (part 3 of 18)
Reaction: selective cleavage of Arg-/-Thr and then Arg-/-Ile bonds in prothrombin to form thrombin

Natural substrates and products (continued):
- prothrombin + H2O -> thrombin + ? (cleavage at Arg320 followed by cleavage at Arg271); Homo sapiens [Bradford 2010]
- prothrombin + H2O -> thrombin + ? (crucial step in blood coagulation process); Bos taurus [Majumder 2003]
- prothrombin + H2O -> thrombin + ? (enzyme is involved in thrombotic complications of artherosclerosis and following diseases, overview); Homo sapiens [Gould 2003]
- prothrombin + H2O -> thrombin + ? (enzyme is responsible for the proteolysis of prothrombin to catalytically active thrombin); Homo sapiens [Pinto 2001]
- prothrombin + H2O -> thrombin + ? (enzyme plays a key role in thrombosis and hemostasis by cleaving prothrombin to thrombin and thereby regulating the generation of this vital procoagulant enzyme, thrombus formation causes diseases like arterial restenosis, induces mitogenic signaling via binding to effector cell protease receptor-1, i.e. EPR-1, on cell surfaces); Sus scrofa, Oryctolagus cuniculus [Leadley 2001a]
- prothrombin + H2O -> thrombin + ? (enzyme plays a key role in thrombosis and hemostasis by cleaving prothrombin to thrombin and thereby regulating the generation of this vital procoagulant enzyme, thrombus formation causes diseases like arterial restenosis, induces mitogenic signaling via binding to effector cell protease receptor-1, i.e. EPR-1, on cell surfaces, and via release of platelet-derived growth factor PDGF in aortic smooth-muscle cells); Homo sapiens, Rattus norvegicus [Leadley 2001a]
- prothrombin + H2O -> thrombin + ? (initial step in thrombus formation); Homo sapiens, Rattus norvegicus [Heran 2000]
- prothrombin + H2O -> thrombin + ? (key enzyme in coagulation cascade responsible for the generation of thrombin by limited proteolysis of its zymogen prothrombin); Homo sapiens [Nishida 2001]
- prothrombin + H2O -> thrombin + ? (procoagulant activity); Homo sapiens, Canis lupus familiaris [Leadley 2001b]
- prothrombin + H2O -> thrombin + ? (prothrombin activation requires proteolysis of 2 bonds and thus involves 2 possible activation pathways, parallel-sequential activation model); Homo sapiens [Banerjee 2002b]
- prothrombin + H2O -> thrombin + ? (prothrombinase cleaves prothrombin at two cleavage positions Arg-271-Thr-272 and Arg-320-Ile-321); Homo sapiens [Lee 2010]
- prothrombin + H2O -> thrombin + ? (the interaction of factor Xa with factor Va on membranes to form prothrombinase profoundly increases the rate of the proteolytic conversion of prothrombin to thrombin); Homo sapiens [Buddai 2010]
- prothrombin + H2O -> thrombin + propeptide of thrombin; Rattus norvegicus [Nomura 2007]
- prothrombin + H2O -> thrombin + propeptide of thrombin (proteolytic activation); Homo sapiens [Borensztajn 2007]
- prothrombin + H2O -> trhombin + ?; Homo sapiens, Pseudonaja textilis, Mus musculus [Koklic 2014, Ishihara 2015, Lechtenberg 2013, Ivanciu 2014, Boehm 2013, Bukowska 2013, Hollborn 2012, Nguyen 2014, Al-Sallami 2015, Henry 2014]

Substrates and products:
- construction of computational molecular models for enzyme-substrate complexes. Binding modes of substrates vary according to the substrate peptide sequence with at least three different substrate-enzyme recognition modes. Three binding modes corresponding to the aryl-binding site accommodating the P4, P3, and P2 side chains, respectively, are likely to account for the specificity of factor Xa toward substrate peptide sequences; Homo sapiens [Hsu 2008]
- enzyme possesses a macromolecular substrate binding site, exosite; Homo sapiens [Buddai 2002]
- recombinant oscutarin cannot efficiently generate thrombin without additional protein cofactors; Oxyuranus scutellatus [Loevgren 2013]
- recombinant trocarin cannot efficiently generate thrombin without additional protein cofactors; Tropidechis carinatus [Loevgren 2013]
- selection of cleavage substrates by substrate phage display and construction of computational molecular models for enzyme-substrate complexes. Binding modes of substrates vary according to the substrate peptide sequence with at least three different substrate-enzyme recognition modes. Three binding modes corresponding to the aryl-binding site accommodating the P4, P3, and P2 side chains, respectively, are likely to account for the specificity of factor Xa toward substrate peptide sequences; Bos taurus [Hsu 2008]
- structural basis for Na+ specificity of enzymes involved in the coagulation cascade, overview; Homo sapiens [Silva 2006]
- substrate specificity and catalytic efficiency, catalytic groove structure, activity with peptide substrate is virtually the same in presence or absence of complexed factor Va, indicating that the factor Va does not allosterically control the catalytic groove, catalytic efficacy of prothrombinase complex originates from exosite interactions with factor Va and/or prothrombin; Homo sapiens [Bianchini 2002]
- substrate specificity study for the positions P'1, P'2, and P'3 with 57 substrates possesssing Gly-Pro-Arg at positions P1-P3, the P'2 position shows the highest selectivity, while the P'3 position is not selective at all, overview; Bos taurus [Ludeman 2003]
- substrate specificity, no activity with a substrate containing the active site sequence of the Bauhinia variegata trypsin inhibitor BvTI; Homo sapiens [Oliva 2003]
- 2-aminobenzoyl-VQFRILGDQ-N-(2,4-dinitrophenyl)ethylenediamine + H2O -> 2-aminobenzoyl-VQFR + ILGDQ-N-(2,4-dinitrophenyl)ethylenediamine; Homo sapiens [Bianchini 2004]
- 2-aminobenzoyl-VQFRSAGDQ-N-(2,4-dinitrophenyl)ethylenediamine + H2O -> 2-aminobenzoyl-VQFR + SAGDQ-N-(2,4-dinitrophenyl)ethylenediamine; Homo sapiens [Bianchini 2004]
- 2-aminobenzoyl-VQFRSLEDQ-N-(2,4-dinitrophenyl)ethylenediamine + H2O -> 2-aminobenzoyl-VQFR + SLEDQ-N-(2,4-dinitrophenyl)ethylenediamine; Homo sapiens [Bianchini 2004]
- 2-aminobenzoyl-VQFRSLTDQ-N-(2,4-dinitrophenyl)ethylenediamine + H2O -> 2-aminobenzoyl-VQFR + SLTDQ-N-(2,4-dinitrophenyl)ethylenediamine; Homo sapiens [Bianchini 2004]
- 2-aminobenzoyl-VQFRSVGDQ-N-(2,4-dinitrophenyl)ethylenediamine + H2O -> 2-aminobenzoyl-VQFR + SCGDQ-N-(2,4-dinitrophenyl)ethylenediamine; Homo sapiens [Bianchini 2004]
- 2-aminobenzoyl-VQFRTLGDQ-N-(2,4-dinitrophenyl)ethylenediamine + H2O -> 2-aminobenzoyl-VQFR + TLGDQ-N-(2,4-dinitrophenyl)ethylenediamine; Homo sapiens [Bianchini 2004]
- Abz-VMIAALPRTMFIQ-ED-dinitrophenyl + H2O -> ?; Homo sapiens [Oliva 2003]
- apomyoglobin + H2O -> ? (maleylated sperm whale apomyoglobin. Hydrolysed at the Arg31-Leu32 bond); Bos taurus [Elmore 1973]
- Arg-Gly-Arg-4-nitroanilide + H2O -> Arg-Gly-Arg + 4-nitroaniline; Homo sapiens, Rattus norvegicus, Macaca fascicularis [Yang 2008, Nagata 2008, Imaeda 2008a, Chattopadhyay 2009]
- Arg-Gly-Arg-4-nitroanilide + H2O -> Arg-Gly-Arg + 4-nitroaniline (synthetic substrate S2765); Homo sapiens [Fiore 2009]
- benzoyl-Ile-Glu(gamma-O-methyl)-Gly-Arg-4-nitroanilide + N-benzoyl-Ile-Glu-Gly-Arg-4-nitroanilide + H2O -> benzoyl-Ile-Glu(gamma-O-methyl)-Gly-Arg + N-benzoyl-Ile-Glu-Gly-Arg + 4-nitroaniline (i.e. S2222, substrate is a 1:1 mixture of the 2 components); Homo sapiens [Liang 2003]
- benzoyl-Ile-Glu(gamma-O-methyl)-Gly-Arg-4-nitroanilide + N-benzoyl-Ile-Glu-Gly-Arg-4-nitroanilide + H2O -> benzoyl-Ile-Glu(gamma-O-methyl)-Gly-Arg + N-benzoyl-Ile-Glu-Gly-Arg + 4-nitroaniline (mixed substrate); Homo sapiens, Rattus norvegicus, Oryctolagus cuniculus [Noguchi 2008, Imaeda 2008b, Furugohri 2008]
- benzoyl-Ile-Glu(gamma-O-methyl)-Gly-Arg-4-nitroanilide + N-benzoyl-Ile-Glu-Gly-Arg-4-nitroanilide + H2O -> benzoyl-Ile-Glu(gamma-O-methyl)-Gly-Arg + N-benzoyl-Ile-Glu-Gly-Arg + 4-nitroaniline (mixed substrate S2222); Homo sapiens [Joo 2009, Nagata 2009]
- benzoyl-Ile-Glu(gamma-OR)-Gly-Arg-4-nitroanilide + H2O -> benzoyl-Ile-Glu(gamma-OR)-Gly-Arg + 4-nitroaniline; Bos taurus [Ludeman 2003]
- benzoyl-Ile-Glu(piperidineamide)-Gly-Arg-p-nitroanilide + H2O -> ?; Bos taurus [Robinson 1980]
- benzoyl-Ile-Glu-(-H/OMe)-Gly-Arg-p-nitroanilide + H2O -> ?; Bos taurus [Robinson 1980]
- Boc-L-Asp(OBzl)-L-Pro-L-Arg-7-amido-4-methylcoumarin + H2O -> Boc-L-Asp(OBzl)-L-Pro-L-Arg + 7-amino-4-methylcoumarin (I-1560); Mus musculus, Homo sapiens [Gera 2018]
- chymotrypsin + H2O -> ? (poor substrate); Bos taurus [Jesty 1976]
- chymotrypsinogen + H2O -> ? (maleylated and performate-oxidized bovine chymotrypsinogen A is hydrolyzed at the Arg230-Val231 bond and at the Arg15-Ile16 bond); Bos taurus [Elmore 1973]
- D-cyclohexyl-Gly-L-Pro-L-Arg-4-nitroanilide + H2O -> D-cyclohexyl-Gly-L-Pro-L-Arg + 4-nitroaniline; Homo sapiens [Henry 2014]
- D-hexahydrotyrosol-L-Ala-L-Arg-4-nitroanilide + H2O -> D-hexahydrotyrosol-L-Ala-L-Arg + 4-nitroaniline; Homo sapiens [Henry 2014]
- D-hexahydrotyrosyl-L-alanyl-L-arginine-4-nitroanilide + H2O -> D-hexahydrotyrosyl-L-alanyl-L-arginine + 4-nitroaniline (synthetic chromogenic substrate); Mus musculus [Chan 2002]
- D-Phe-Pip-Arg-4-nitroanilide + H2O -> D-Phe-Pip-Arg + 4-nitroaniline (synthetic substrate S2238); Homo sapiens [Fiore 2009]
- D-phenylalanyl-L-pipecolyl-L-arginine-4-nitroanilide + H2O -> D-phenylalanyl-L-pipecolyl-L-arginine + 4-nitroaniline; Homo sapiens [Henry 2014]
- dimethylsulfonyl-D-norleucine-Gly-Arg-4-nitroanilide + H2O -> dimethylsulfonyl-D-norleucine-Gly-Arg + 4-nitroaniline; Bos taurus [Mueller 2002]
- factor VII + H2O -> ? (cleavage of two bonds, rapid cleavage of an Arg-Ile bond and slower cleavage of an Y-Gly bond); Bos taurus [Jesty 1976]
- factor X + H2O -> ? (cleavage of three bonds); Bos taurus [Jesty 1976]
- FPR-prothrombin + H2O -> meizothrombin (i.e. prothrombin specifically active site-labeled with D-Phe-Pro-Arg-CH2Cl is cleaved by prothrombinase to intermediate meizothrombin, but the reaction is then directed to formation of a different FPR-prothrombin 2 intermediate product); Homo sapiens [Kroh 2011]
- FPR-prothrombin + H2O -> meizothrombin + ? (i.e. prothrombin specifically active site-labeled with D-Phe-Pro-Arg-CH2Cl and AF660-labeled, is cleaved by prothrombinase to intermediate meizothrombin, but the reaction is then directed to formation of a different FPR-prothrombin 2 intermediate product); Mus musculus [Kroh 2011]
- fragment 1.2:prethrombin-2 + H2O -> thrombin (intermediate of prothrombin processing to thrombin, cleavage site is Arg320); Homo sapiens [Brufatto 2003]
- FS-2765 + H2O -> ? (FS-2765 is a fluorescent peptidyl substrate, factor Xa); Homo sapiens [Gould 2005]
- FS-2765 + H2O -> ? (FS-2765 is a fluorescent peptidyl substrate, prothrombinase); Homo sapiens [Gould 2005]
- GPRFFL + H2O -> GPR + FFL (best substrate); Bos taurus [Ludeman 2003]
- L-Arg-Gly-Arg-4-nitroanilide + H2O -> L-Arg-Gly-Arg + 4-nitroaniline (chromogenic substrate); Homo sapiens [Monnaie 2000]
- L-Arg-Gly-Arg-4-nitroanilide + H2O -> L-Arg-Gly-Arg + 4-nitroaniline (chromogenic synthetic substrate S2765); Homo sapiens [Rezaie 2000, Chu 2000]
- L-Arg-Gly-L-Arg-4-nitroanilide + H2O -> L-Arg-Gly-L-Arg + 4-nitroaniline; Homo sapiens, Rattus norvegicus, Oryctolagus cuniculus, Canis lupus familiaris [Wong 2008b, Koklic 2014]
- meizothrombin + H2O -> thrombin (intermediate of prothrombin processing to thrombin, cleavage site is Arg271); Homo sapiens [Brufatto 2003]
- methoxycarbonyl-D-cyclohexylglycyl-Gly-L-Arg-4-nitroanilide + H2O -> methoxycarbonyl-D-cyclohexylglycyl-Gly-L-Arg + 4-nitroaniline; Homo sapiens [Henry 2014]
- methoxycarbonyl-D-cyclohexylglycyl-glycyl-L-ariginine-4-nitroanilide + H2O -> methoxycarbonyl-D-cyclohexylglycyl-glycyl-L-ariginine + 4-nitroaniline (i.e. Spectrozyme fXa, SpfXa); Homo sapiens [Buddai 2002]
- methoxycarbonylcyclohexyl-Gly-Gly-L-Arg-4-nitroanilide + H2O -> methoxycarbonylcyclohexyl-Gly-Gly-L-Arg + 4-nitroaniline; Homo sapiens [Toso 2008]
- N-2-benzyloxycarbonyl-D-arginyl-L-arginine-4-nitroanilide + H2O -> N-2-benzyloxycarbonyl-D-arginyl-L-arginine + 4-nitroaniline; Homo sapiens, Bos taurus [Koklic 2015]
- N-alpha-benzyloxycarbonyl-D-arginyl-glycyl-L-arginine-4-nitroanilide + H2O -> N-alpha-benzyloxycarbonyl-D-arginyl-glycyl-L-arginine + 4-nitroaniline (i.e. S-2765, synthetic chromogenic substrate); Homo sapiens, Bos taurus [O'Brien 2003, Majumder 2003]
- N-alpha-benzyloxycarbonyl-D-arginyl-glycyl-L-arginine-4-nitroanilide + H2O -> N-alpha-benzyloxycarbonyl-D-arginyl-glycyl-L-arginine + 4-nitroaniline (i.e. S-2765, synthetic fluorogenic substrate); Homo sapiens [Banerjee 2002a]
- N-alpha-benzyloxycarbonyl-D-arginyl-glycyl-L-arginine-4-nitroanilide + H2O -> N-alpha-benzyloxycarbonyl-D-arginyl-glycyl-L-arginine + 4-nitroaniline (i.e. S2765); Homo sapiens, Bos taurus [Srivastava 2002, Harrison 2002]
- N-alpha-benzyloxycarbonyl-D-arginyl-glycyl-L-arginine-4-nitroanilide + H2O -> N-alpha-benzyloxycarbonyl-D-arginyl-glycyl-L-arginine + 4-nitroaniline (i.e. Spectrozyme FXa, synthetic chromogenic substrate); Homo sapiens [Manithody 2002]
- N-alpha-benzyloxycarbonyl-Ile-Glu-Gly-Arg-7-amido-4-methylcoumarin + H2O -> N-benzyloxycarbonyl-Ile-Glu-Gly-Arg + 7-amino-4-methylcoumarin; Homo sapiens [Oliva 2003]
- N-benzoyl-Arg-4-nitroanilide + H2O -> N-benzoyl-Arg + 4-nitroaniline; Homo sapiens [Liang 2003]
- N-benzoyl-Ile-Glu-Gly-Arg-4-nitroanilide + H2O -> N-benzoyl-Ile-Glu-Gly-Arg + 4-nitroaniline; Camelus bactrianus [Ibrahim 2001]
- N6-CBZ-D-Lys-L-Pro-L-Arg-4-nitroanilide + H2O -> N6-CBZ-D-Lys-L-Pro-L-Arg + 4-nitroaniline; Homo sapiens [Henry 2014]
- Nalpha-benzyloxycarbonyl-L-Lys-4-nitrophenyl ester + H2O -> Nalpha-benzyloxycarbonyl-L-Lys + 4-nitrophenol; Bos taurus [Robinson 1980]
- prethrombin 1 + H2O -> thrombin + ? (activation of prethrombin 1 is slow with cleavages at residues R320 and R271 occuring with similar rates); Homo sapiens [Bukys 2008]
- Prethrombin 2 + H2O -> ?; Homo sapiens [Buddai 2002, Bukys 2008]
- prethrombin-1 + H2O -> thrombin + ?; Homo sapiens [Toso 2008]
- prethrombin-2 + H2O -> thrombin-2 (smallest zymogen form of thrombin containing only the factor Xa cleavage site 2); Homo sapiens [Rezaie 2001]
- protease-activated receptor 1 + H2O -> activated protease-activated receptor 1 + ?; Homo sapiens, Bos taurus [Daubie 2006]
- protease-activated receptor 2 + H2O -> activated protease-activated receptor 2 + ?; Homo sapiens, Bos taurus [Daubie 2006]
- prothrombin + H2O -> thrombin + ?; Homo sapiens, Bos taurus, Rattus norvegicus, Sus scrofa, Oryctolagus cuniculus, Canis lupus familiaris [Kamata 1998, Liang 2003, Rezaie 2000, Kalafatis 2002, Adler 2002, Mueller 2002, Venkateswarlu 2002, Majumder 2003, Nishida 2001, Leadley 2001a, Gould 2003, Leadley 2001b, Erb 2002, Heran 2000, Srivastava 2002, Kalafatis 2003, Maignan 2000, Verner 2001, Pinto 2001, Lorentsen 2003, Chu 2001, Bianchini 2004, Chattopadhyay 2009, Toso 2008, Abboud 2008]
- prothrombin + H2O -> thrombin + ?; further papers [Buddai 2010, Hirbawi 2010]
- prothrombin + H2O -> thrombin + ? (a single type of exosite binding interaction drives affinity and binding specificity through the stepwise reactions necessary for the two cleavage reactions of prothrombin activation and product release); Bos taurus [Boskovic 2004]
- prothrombin + H2O -> thrombin + ? (activation); Homo sapiens [Kim 2010]
- prothrombin + H2O -> thrombin + ? (binding of substrate in two conformations to human prothrombinase drives consecutive cleavage at two sites in prothrombin); Homo sapiens [Orcutt 2004]
- prothrombin + H2O -> thrombin + ? (cleavage at Arg320 followed by cleavage at Arg271. Enzyme activity and active site docking with wild-type prothrombin and cleavage site variants, in which the cleavage sequence Asp-Gly-Arg is replaced e.g. by Arg-Gly-Arg or Arg-Arg, overview. Product identification, overview); Homo sapiens [Bradford 2010]
- prothrombin + H2O -> thrombin + ? (cleaves first an Arg-Thr bond and then an Arg-Ile bond to form the two-chain enzyme); Bos taurus [Jesty 1976]
- prothrombin + H2O -> thrombin + ? (coupled assay method with measurement of thrombin activity against sythetic chromogenic substrate S2238); Homo sapiens [Manithody 2002]
- prothrombin + H2O -> thrombin + ? (hydrolysis of Arg322-Ile323 produces meizothrombin as an intermediate, while hydrolysis of Arg273-Thr274 produces prethrombin 2-fragment 1.2); Homo sapiens [Banerjee 2002b]
- prothrombin + H2O -> thrombin + ? (limited preference for the cleavage site, hydrolyzes two petide bonds in prothrombin having (Glu/Asp)-Gly-Arg-(Thr/Ile) as P3-P2-P1-P1' residues, glycine is not the best P2-residue, phenylalanine shows even higher activity at this position); Homo sapiens [Bianchini 2002]
- prothrombin + H2O -> thrombin + ? (product: three major fragments are produced, one of these fragments is the 39000 Da alpha-thrombin); Bos taurus [Morita 1974]
- prothrombin + H2O -> thrombin + ? (product: thrombin and two activation fragments); Bos taurus [Owen 1974]
- prothrombin + H2O -> thrombin + ? (prothrombinase); Homo sapiens [Gould 2005]
- prothrombin + H2O -> thrombin + ? (the cleavage site 2 is preferred to cleavage site 1); Homo sapiens [Rezaie 2001]
- prothrombin + H2O -> thrombin + ? (the recombinantly expressed enzyme is inactive in Sf9 cells, activity can be restored by addition of phosphatidyl-L-serine, and further enhanced by addition of factor Va and Ca2+); Mus musculus [Chan 2002]
- prothrombin + H2O -> thrombin + ? (wild-type II, cleavage sites are Arg271 and Arg320); Homo sapiens [Brufatto 2003]
- prothrombin + H2O -> thrombin + activation peptide; Bos taurus [Ludeman 2003]
- prothrombin + H2O -> thrombin + propeptide of thrombin; Homo sapiens [Borensztajn 2007]

References:
[Robinson 1980] Robinson, D.J.; Furie, B.; Furie, B.C.; Bing, D.H. Active site of bovine factor Xa. Characterization using substituted benzamidines as competitive inhibitors and affinity-labeling reagents (1980), J. Biol. Chem., 255, 2014-2021.
[Jesty 1976] Jesty, J.; Nemerson, Y. The activation of bovine coagulation factor X (1976), Methods Enzymol., 45, 95-107.
[Elmore 1973] Elmore, D.T. The enzymic properties of thrombin and factor Xa (1973), Biochem. Soc. Trans., 1, 1191-1194.
[Morita 1974] Morita, T.; Nishibe, H.; Iwanaga, S.; Sukumi, T. Chemical characterization of fragments produced in the conversion of bovine prothrombin to thrombin by activated factor X (1974), FEBS Lett., 38, 345-350.
[Owen 1974] Owen, W.G.; Esmon, C.T.; Jackson, C.M. The conversion of prothrombin to thrombin. I. Characterization of the reaction products formed during the activation of bovine prothrombin (1974), J. Biol. Chem., 249, 594-605.
[Kamata 1998] Kamata, K.; Kawamoto, H.; Honma, T.; Iwama, T.; Kim, S.H. Structural basis for chemical inhibition of human blood coagulation factor Xa (1998), Proc. Natl. Acad. Sci. USA, 95, 6630-6635.
[Liang 2003] Liang, A.M.; Light, D.R.; Kochanny, M.; Rumennik, G.; Trinh, L.; Lentz, D.; Post, J.; Morser, J.; Snider, M. Discovery and characterization of a potent and selective non-amidine inhibitor of human factor Xa (2003), Biochem. Pharmacol., 65, 1407-1418.
[Rezaie 2000] Rezaie, A.R.; He, X. Sodium binding site of factor Xa: role of sodium in the prothrombinase complex (2000), Biochemistry, 39, 1817-1825.
[Monnaie 2000] Monnaie, D.; Arosio, D.; Griffon, N.; Rose, T.; Rezaie, A.R.; Di Cera, E. Identification of a binding site for quaternary amines in factor Xa (2000), Biochemistry, 39, 5349-5354.
[Kalafatis 2002] Kalafatis, M.; Beck, D.O. Identification of a binding site for blood coagulation factor Xa on the heavy chain of factor Va. Amino acid residues 323-331 of factor V represent an interactive site for activated factor X (2002), Biochemistry, 41, 12715-12728.
[Adler 2002] Adler, M.; Kochanny, M.J.; Ye, B.; Rumennik, G.; Light, D.R.; Biancalana, S.; Whitlow, M. Crystal structures of two potent nonamidine inhibitors bound to factor Xa (2002), Biochemistry, 41, 15514-15523.
[Manithody 2002] Manithody, C.; Yang, L.; Rezaie, A.R. Role of basic residues of the autolysis loop in the catalytic function of factor Xa (2002), Biochemistry, 41, 6780-6788.
[Banerjee 2002a] Banerjee, M.; Drummond, D.C.; Srivastava, A.; Daleke, D.; Lentz, B.R. Specificity of soluble phospholipid binding sites on human factor Xa (2002), Biochemistry, 41, 7751-7762.
[Banerjee 2002b] Banerjee, M.; Majumder, R.; Weinreb, G.; Wang, J.; Lentz, B.R. role of procoagulant lipids in human prothrombin activation. 2. Soluble phosphatidylserine upregulates and directs factor Xa to appropriate peptide bonds in prothrombin (2002), Biochemistry, 41, 950-957.
[O'Brien 2003] O'Brien, L.A.; Stafford, A.R.; Fredenburgh, J.C.; Weitz, J.I. Glycosaminoglycans bind factor Xa in a Ca2+-dependent fashion and modulate its catalytic activity (2003), Biochemistry, 42, 13091-13098.
[Rezaie 2001] Rezaie, A.R.; Yang, L. Probing the molecular basis of factor Xa specificity by mutagenesis of the serpin, antithrombin (2001), Biochim. Biophys. Acta, 1528, 167-176.
[Mueller 2002] Mueller, M.M.; Sperl, S.; Sturzebecher, J.; Bode, W.; Moroder, L. (R)-3-amidinophenylalanine-derived inhibitors of factor Xa with a novel active-site binding mode (2002), Biol. Chem., 383, 1185-1191.
[Venkateswarlu 2002] Venkateswarlu, D.; Perera, L.; Darden, T.; Pedersen, L.G. Structure and dynamics of zymogen human blood coagulation factor X (2002), Biophys. J., 82, 1190-1206.
[Majumder 2003] Majumder, R.; Wang, J.; Lentz, B.R. Effects of water-soluble phosphatidylserine on bovine factor Xa: functional and structural changes plus dimerization (2003), Biophys. J., 84, 1238-1251.
[Nishida 2001] Nishida, H.; Miyazaki, Y.; Kitamura, Y.; Ohashi, M.; Matsusue, T.; Okamoto, A.; Hosaka, Y.; Ohnishi, S.; Mochizuki, H. Synthesis and evaluation of 1-arylsulfonyl-3-piperazinone derivatives as factor Xa inhibitor (2001), Chem. Pharm. Bull., 49, 1237-1244.
[Ibrahim 2001] Ibrahim, M.A.; Ghazy, A.H.M.; Maharem, T.M.; Khalil, M.I. Factor Xa (FXa) inhibitor from the nymphs of the camel tick Hyalomma dromedarii (2001), Comp. Biochem. Physiol. B, 130B, 501-512.
[Oliva 2003] Oliva, M.L.V.; Andrade, S.A.; Juliano, M.A.; Sallai, R.C.; Torquato, R.J.; Sampaio, M.U.; Pott, V.J.; Sampaio, C.A.M. Kinetic characterization of factor Xa binding using a quenched fluorescent substrate based on the reactive site of factor Xa inhibitor from Bauhinia ungulata seeds (2003), Curr. Med. Chem., 10, 1085-1093.
[Leadley 2001a] Leadley, R.J., Jr.; Chi, L.; Porcari, A.R. Non-hemostatic activity of coagulation factor Xa: potential implications for various diseases (2001), Curr. Opin. Pharmacol., 1, 169-175.
[Gould 2003] Gould, W.R.; Leadley, R.J. Recent advances in the discovery and development of direct coagulation factor Xa inhibitors (2003), Curr. Pharm. Des., 9, 2337-2347.
[Leadley 2001b] Leadley, R.J., Jr. Coagulation factor Xa inhibition: biological background and rationale (2001), Curr. Top. Med. Chem., 1, 151-159.
[Erb 2002] Erb, E.M.; Stenflo, J.; Drakenberg, T. Interaction of bovine coagulation factor X and its glutamic-acid-containing fragments with phospholipid membranes. A surface plasmon resonance study (2002), Eur. J. Biochem., 269, 3041-3046.
[Heran 2000] Heran, C.; Morgan, S.; Kasiewski, C.; Bostwick, J.; Bentley, R.; Klein, S.; Chu, V.; Brown, K.; Colussi, D.; Czekaj, M.; Perrone, M.; Leadley, R. Antithrombotic efficacy of RPR208566, a novel factor Xa inhibitor, in a rat model of carotid artery thrombosis (2000), Eur. J. Pharmacol., 389, 201-207.
[Ludeman 2003] Ludeman, J.P.; Pike, R.N.; Bromfield, K.M.; Duggan, P.J.; Cianci, J.; Le Bonniec, B.; Whisstock, J.C.; Bottomley, S.P. Determination of the P'1, P'2 and P'3 subsite-specificity of factor Xa (2003), Int. J. Biochem. Cell Biol., 35, 221-225.
[Srivastava 2002] Srivastava, A.; Wang, J.; Majumder, R.; Rezaie, A.R.; Stenflo, J.; Esmon, C.T.; Lentz, B.R. Localization of phosphatidylserine binding sites to structural domains of factor Xa (2002), J. Biol. Chem., 277, 1855-1863.
[Bianchini 2002] Bianchini, E.P.; Louvain, V.B.; Marque, P.E.; Juliano, M.A.; Juliano, L.; Le Bonniec, B.F. Mapping of the catalytic groove preferences of factor Xa reveals an inadequate selectivity for its macromolecule substrates (2002), J. Biol. Chem., 277, 20527-20534.
[Buddai 2002] Buddai, S.K.; Toulokhonova, L.; Bergum, P.W.; Vlasuk, G.P.; Krishnaswamy, S. Nematode anticoagulant protein c2 reveals a site on factor Xa that is important for macromolecular substrate binding to human prothrombinase (2002), J. Biol. Chem., 277, 26689-26698.
[Harrison 2002] Harrison, L.M.; Nerlinger, A.; Bungiro, R.D.; Cordova, J.L.; Kuzmic, P.; Cappello, M. Molecular characterization of Ancylostoma inhibitors of coagulation factor Xa. Hookworm anticoagulant activity in vitro predicts parasite bloodfeeding in vivo (2002), J. Biol. Chem., 277, 6223-6229.
[Kalafatis 2003] Kalafatis, M.; Beck, D.O.; Mann, K.G. Structural requirements for expression of factor Va activity (2003), J. Biol. Chem., 278, 33550-33561.
[Brufatto 2003] Brufatto, N.; Nesheim, M.E. Analysis of the kinetics of prothrombin activation and evidence that two equilibrating forms of prothrombinase are involved in the process (2003), J. Biol. Chem., 278, 6755-6764.
[Chan 2002] Chan, C.W.; Chan, M.W.; Liu, M.; Fung, L.; Cole, E.H.; Leibowitz, J.L.; Marsden, P.A.; Clark, D.A.; Levy, G.A. Kinetic analysis of a unique direct prothrombinase, fgl2, and identification of a serine residue critical for the prothrombinase activity (2002), J. Immunol., 168, 5170-5177.
[Maignan 2000] Maignan, S.; Guilloteau, J.P.; Pouzieux, S.; Choi-Sledeski, Y.M.; Becker, M.R.; Klein, S.I.; Ewing, W.R.; Pauls, H.W.; Spada, A.P.; Mikol, V. Crystal structures of human factor Xa complexed with potent inhibitors (2000), J. Med. Chem., 43, 3226-3232.
[Verner 2001] Verner, E.; Katz, B.A.; Spencer, J.R.; Allen, D.; Hataye, J.; Hruzewicz, W.; Hui, H.C.; Kolesnikov, A.; Li, Y.; Luong, C.; Martelli, A.; Radika, K.; Rai, R.; She, M.; Shrader, W.; Sprengeler, P.A.; Trapp, S.; Wang, J.; Young, W.B.; Mackman, R.L. Development of serine protease inhibitors displaying a multicentered short 2.3 ANG hydrogen bond binding mode: inhibitors of urokinase-type plasminogen activator and factor Xa (2001), J. Med. Chem., 44, 2753-2771.
[Pinto 2001] Pinto, D.J.; Orwat, M.J.; Wang, S.; Fevig, J.M.; Quan, M.L.; Amparo, E.; Cacciola, J.; Rossi, K.A.; Alexander, R.S.; Smallwood, A.M.; Luettgen, J.M.; Liang, L.; Aungst, B.J.; Wright, M.R.; Knabb, R.M.; Wong, P.C.; Wexler, R.R.; Lam, P.Y. Discovery of 1-[3-(aminomethyl)phenyl]-N-3-fluoro-[2'-(methylsulfonyl)-[1,1'-biphenyl]-4 -yl]-3-(trifluoromethyl)-1H-pyrazole-5-carboxamide (DPC423), a highly potent, selective, and orally bioavailable inhibitor of blood coagulation factor Xa (2001), J. Med. Chem., 44, 566-578.
[Lorentsen 2003] Lorentsen, R.H.; Moller, C.H.; Etzerodt, M.; Thogersen, H.C.; Holtet, T.L. Substrate turnover and inhibitor binding as selection parameters in directed evolution of blood coagulation factor Xa (2003), Org. Biomol. Chem., 1, 1657-1663.
[Chu 2001] Chu, V.; Brown, K.; Colussi, D.; Gao, J.; Bostwick, J.; Kasiewski, C.; Bentley, R.; Morgan, S.; Guertin, K.; Pauls, H.W.; Gong, Y.; Zulli, A.; Perrone, M.H.; Dunwiddie, C.T.; Leadley, R.J. Pharmacological characterization of a novel factor Xa inhibitor, FXV673 (2001), Thromb. Res., 103, 309-324.
[Chu 2000] Chu, V.; Brown, K.; Colussi, D.; Choi, Y.M.; Green, D.; Pauls, H.W.; Spada, A.P.; Perrone, M.H.; Leadley, R.J.; Dunwiddie, C.T. In vitro characterization of a novel factor Xa inhibitor, RPR 130737 (2000), Thromb. Res., 99, 71-82.
[Gould 2005] Gould, W.R.; Cladera, E.; Harris, M.S.; Zhang, E.; Narasimhan, L.; Thorn, J.M.; Leadley, R.J. Co-crystal structure and inhibition of factor Xa by PD0313052 identifies structurally stabilized active site residues of factor Xa and prothrombinase (2005), Biochemistry, 44, 9280-9289.
[Boskovic 2004] Boskovic, D.S.; Troxler, T.; Krishnaswamy, S. Active site-independent recognition of substrates and product by bovine prothrombinase: a fluorescence resonance energy transfer study (2004), J. Biol. Chem., 279, 20786-20793.
[Bianchini 2004] Bianchini, E.P.; Pike, R.N.; Le Bonniec, B.F. The elusive role of the potential factor X cation-binding exosite-1 in substrate and inhibitor interactions (2004), J. Biol. Chem., 279, 3671-3679.
[Orcutt 2004] Orcutt, S.J.; Krishnaswamy, S. Binding of substrate in two conformations to human prothrombinase drives consecutive cleavage at two sites in prothrombin (2004), J. Biol. Chem., 279, 54927-54936.
[Daubie 2006] Daubie, V.; Cauwenberghs, S.; Senden, N.H.; Pochet, R.; Lindhout, T.; Buurman, W.A.; Heemskerk, J.W. Factor Xa and thrombin evoke additive calcium and proinflammatory responses in endothelial cells subjected to coagulation (2006), Biochim. Biophys. Acta, 1763, 860-869.
[Silva 2006] Silva, F.P.; Antunes, O.A.; de Alencastro, R.B.; De Simone, S.G. The Na+ binding channel of human coagulation proteases: Novel insights on the structure and allosteric modulation revealed by molecular surface analysis (2006), Biophys. Chem., 119, 282-294.
[Borensztajn 2007] Borensztajn, K.S.; Bijlsma, M.F.; Groot, A.P.; Brueggemann, L.W.; Versteeg, H.H.; Reitsma, P.H.; Peppelenbosch, M.P.; Spek, C.A. Coagulation factor Xa drives tumor cells into apoptosis through BH3-only protein Bim up-regulation (2007), Exp. Cell Res., 313, 2622-2633.
[Nomura 2007] Nomura, K.; Liu, N.; Nagai, K.; Hasegawa, T.; Kobayashi, I.; Nogaki, F.; Tanaka, M.; Arai, H.; Fukatsu, A.; Kita, T.; Ono, T. Roles of coagulation pathway and factor Xa in rat mesangioproliferative glomerulonephritis (2007), Lab. Invest., 87, 150-160.
[Fiore 2009] Fiore, M.M.; Mackie, I.J. Dual effect of platelet factor 4 on the activities of factor Xa (2009), Biochem. Biophys. Res. Commun., 379, 1072-1075.
[Yang 2008] Yang, L.; Manithody, C.; Qureshi, S.H.; Rezaie, A.R. Factor Va alters the conformation of the Na+-binding loop of factor Xa in the prothrombinase complex (2008), Biochemistry, 47, 5976-5985.
[Joo 2009] Joo, S.S.; Won, T.J.; Kim, J.S.; Yoo, Y.M.; Tak, E.S.; Park, S.Y.; Park, H.Y.; Hwang, K.W.; Park, S.C.; Lee, D.I. Inhibition of coagulation activation and inflammation by a novel Factor Xa inhibitor synthesized from the earthworm Eisenia andrei (2009), Biol. Pharm. Bull., 32, 253-258.
[Nagata 2008] Nagata, T.; Nagamochi, M.; Kobayashi, S.; Komoriya, S.; Yoshino, T.; Kanno, H. Stereoselective synthesis and biological evaluation of 3,4-diaminocyclohexanecarboxylic acid derivatives as factor Xa inhibitors (2008), Bioorg. Med. Chem. Lett., 18, 4587-4592.
[Imaeda 2008a] Imaeda, Y.; Kawamoto, T.; Tobisu, M.; Konishi, N.; Hiroe, K.; Kawamura, M.; Tanaka, T.; Kubo, K. Discovery of piperazinylimidazo[1,2-a]pyridines as novel S4 binding elements for orally active factor Xa inhibitors (2008), Bioorg. Med. Chem., 16, 3125-3140.
[Nagata 2009] Nagata, T.; Yoshino, T.; Haginoya, N.; Yoshikawa, K.; Nagamochi, M.; Kobayashi, S.; Komoriya, S.; Yokomizo, A.; Muto, R.; Yamaguchi, M.; Osanai, K.; Suzuki, M.; Kanno, H. Discovery of N-[(1R,2S,5S)-2-{[(5-chloroindol-2-yl)carbonyl]amino}-5-(dimethylcarbamoyl)cyclohexyl]-5-methyl-4,5,6,7-tetrahydrothiazolo[5,4-c]pyridine-2-carboxamide hydrochloride: a novel, potent and orally active direct inhibitor of factor Xa (2009), Bioorg. Med. Chem., 17, 1193-1206.
[Chattopadhyay 2009] Chattopadhyay, R.; Iacob, R.; Sen, S.; Majumder, R.; Tomer, K.B.; Lentz, B.R. Functional and structural characterization of factor Xa dimer in solution (2009), Biophys. J., 96, 974-986.
[Noguchi 2008] Noguchi, T.; Tanaka, N.; Nishimata, T.; Goto, R.; Hayakawa, M.; Sugidachi, A.; Ogawa, T.; Asai, F.; Fujimoto, K. Cinnamyl derivatives: synthesis and factor Xa (FXa) inhibitory activities (2008), Chem. Pharm. Bull., 56, 758-770.
[Hsu 2008] Hsu, H.J.; Tsai, K.C.; Sun, Y.K.; Chang, H.J.; Huang, Y.J.; Yu, H.M.; Lin, C.H.; Mao, S.S.; Yang, A.S. Factor Xa active site substrate specificity with substrate phage display and computational molecular modeling (2008), J. Biol. Chem., 283, 12343-12353.
[Toso 2008] Toso, R.; Zhu, H.; Camire, R.M. The conformational switch from the factor X zymogen to protease state mediates exosite expression and prothrombinase assembly (2008), J. Biol. Chem., 283, 18627-18635.
[Abboud 2008] Abboud, M.A.; Needle, S.J.; Burns-Kurtis, C.L.; Valocik, R.E.; Koster, P.F.; Amour, A.J.; Chan, C.; Brown, D.; Chaudry, L.; Zhou, P.; Patikis, A.; Patel, C.; Pateman, A.J.; Young, R.J.; Watson, N.S.; Toomey, J.R. Antithrombotic potential of GW813893: a novel, orally active, active-site directed factor Xa inhibitor (2008), J. Cardiovasc. Pharmacol., 52, 66-71.
[Imaeda 2008b] Imaeda, Y.; Kuroita, T.; Sakamoto, H.; Kawamoto, T.; Tobisu, M.; Konishi, N.; Hiroe, K.; Kawamura, M.; Tanaka, T.; Kubo, K. Discovery of imidazo[1,5-c]imidazol-3-ones: weakly basic, orally active factor Xa inhibitors (2008), J. Med. Chem., 51, 3422-3436.
[Furugohri 2008] Furugohri, T.; Isobe, K.; Honda, Y.; Kamisato-Matsumoto, C.; Sugiyama, N.; Nagahara, T.; Morishima, Y.; Shibano, T. DU-176b, a potent and orally active factor Xa inhibitor: in vitro and in vivo pharmacological profiles (2008), J. Thromb. Haemost., 6, 1542-1549.
[Wong 2008b] Wong, P.C.; Crain, E.J.; Xin, B.; Wexler, R.R.; Lam, P.Y.; Pinto, D.J.; Luettgen, J.M.; Knabb, R.M. Apixaban, an oral, direct and highly selective factor Xa inhibitor: in vitro, antithrombotic and antihemostatic studies (2008), J. Thromb. Haemost., 6, 820-829.
[Bukys 2008] Bukys, M.A.; Orban, T.; Kim, P.Y.; Nesheim, M.E.; Kalafatis, M. The interaction of fragment 1 of prothrombin with the membrane surface is a prerequisite for optimum expression of factor Va cofactor activity within prothrombinase (2008), Thromb. Haemost., 99, 511-522.
[Bradford 2010] Bradford, H.N.; Micucci, J.A.; Krishnaswamy, S. Regulated cleavage of prothrombin by prothrombinase: repositioning a cleavage site reveals the unique kinetic behavior of the action of prothrombinase on its compound substrate (2010), J. Biol. Chem., 285, 328-338.
[Buddai 2010] Buddai, S.K.; Layzer, J.M.; Lu, G.; Rusconi, C.P.; Sullenger, B.A.; Monroe, D.M.; Krishnaswamy, S. An anticoagulant RNA aptamer that inhibits proteinase-cofactor interactions within prothrombinase (2010), J. Biol. Chem., 285, 5212-5223.
[Hirbawi 2010] Hirbawi, J.; Vaughn, J.L.; Bukys, M.A.; Vos, H.L.; Kalafatis, M. Contribution of amino acid region 659-663 of Factor Va heavy chain to the activity of factor Xa within prothrombinase (2010), Biochemistry, 49, 8520-8534.
[Lee 2010] Lee, C.J.; Wu, S.; Eun, C.; Pedersen, L.G. A revisit to the one form kinetic model of prothrombinase (2010), Biophys. Chem., 149, 28-33.
[Kroh 2011] Kroh, H.K.; Panizzi, P.; Tchaikovski, S.; Baird, T.R.; Wei, N.; Krishnaswamy, S.; Tans, G.; Rosing, J.; Furie, B.; Furie, B.C.; Bock, P.E. Active site-labeled prothrombin inhibits prothrombinase in vitro and thrombosis in vivo (2011), J. Biol. Chem., 286, 23345-23356.
[Kim 2010] Kim, P.Y.; Nesheim, M.E. Down regulation of prothrombinase by activated protein C during prothrombin activation (2010), Thromb. Haemost., 104, 61-70.
[Koklic 2014] Koklic, T.; Majumder, R.; Lentz, B.R. Ca2+ switches the effect of PS-containing membranes on Factor Xa from activating to inhibiting: implications for initiation of blood coagulation (2014), Biochem. J., 462, 591-601.
[Loevgren 2013] Loevgren, A. Recombinant snake venom prothrombin activators (2013), Bioengineered, 4, 153-157.
[Ishihara 2015] Ishihara, T.; Koga, Y.; Iwatsuki, Y.; Hirayama, F. Identification of potent orally active factor Xa inhibitors based on conjugation strategy and application of predictable fragment recommender system (2015), Bioorg. Med. Chem., 23, 277-289.
[Lechtenberg 2013] Lechtenberg, B.C.; Murray-Rust, T.A.; Johnson, D.J.; Adams, T.E.; Krishnaswamy, S.; Camire, R.M.; Huntington, J.A. Crystal structure of the prothrombinase complex from the venom of Pseudonaja textilis (2013), Blood, 122, 2777-2783.
[Ivanciu 2014] Ivanciu, L.; Krishnaswamy, S.; Camire, R.M. New insights into the spatiotemporal localization of prothrombinase in vivo (2014), Blood, 124, 1705-1714.
[Boehm 2013] Boehm, A.; Floesser, A.; Ermler, S.; Fender, A.C.; Lueth, A.; Kleuser, B.; Schroer, K.; Rauch, B.H. Factor-Xa-induced mitogenesis and migration require sphingosine kinase activity and S1P formation in human vascular smooth muscle cells (2013), Cardiovasc. Res., 99, 505-513.
[Bukowska 2013] Bukowska, A.; Zacharias, I.; Weinert, S.; Skopp, K.; Hartmann, C.; Huth, C.; Goette, A. Coagulation factor Xa induces an inflammatory signalling by activation of protease-activated receptors in human atrial tissue (2013), Eur. J. Pharmacol., 718, 114-123.
[Hollborn 2012] Hollborn, M.; Kohen, L.; Werschnik, C.; Tietz, L.; Wiedemann, P.; Bringmann, A. Activated blood coagulation factor X (FXa) induces angiogenic growth factor expression in human retinal pigment epithelial cells (2012), Invest. Ophthalmol. Vis. Sci., 53, 5930-5939.
[Nguyen 2014] Nguyen, C.N.; Cruz, A.; Gilson, M.K.; Kurtzman, T. Thermodynamics of Water in an Enzyme Active Site: Grid-based hydration analysis of coagulation factor Xa (2014), J. Chem. Theory Comput., 10, 2769-2780.
[Al-Sallami 2015] Al-Sallami, H.S.; Medlicott, N.J. Investigation of an anti-activated factor X (anti-Xa) assay for the quantification of enoxaparin in human plasma (2015), J. Pharm. Pharmacol., 67, 209-214.
[Henry 2014] Henry, B.L.; Desai, U.R. Sulfated low molecular weight lignins, allosteric inhibitors of coagulation proteinases via the heparin binding site, significantly alter the active site of thrombin and factor Xa compared to heparin (2014), Thromb. Res., 134, 1123-1129.
[Koklic 2015] Koklic, T.; Chattopadhyay, R.; Majumder, R.; Lentz, B.R. Factor Xa dimerization competes with prothrombinase complex formation on platelet-like membrane surfaces (2015), Biochem. J., 467, 37-46 .
[Gera 2018] Gera, O.; Bushi, D.; Ben Shimon, M.; Artan-Furman, A.; Harnof, S.; Maggio, N.; Dori, A.; Chapman, J.; Shavit-Stein, E. Local regulation of thrombin activity by factor Xa in peripheral nerve Schwann cells (2018), Neuroscience, 371, 445-454 .